# Rex regulon

Organism: Rhodococcus opacus B4
Source: RegPrecise 3
Regulator type: Transcription factor
Regulation mode: repressor
Size: 35 genes in 9 operons
Method: comparative genomics reconstruction; positions are relative to the first gene's start codon

Regulated operons:
- whiB. Site: TCGTGAAAGCATTCACAA at -103 (score 6.1). Genes: whiB (ROP_64060): WhiB-family transcriptional regulator involved in differentiation and sporulation.
- fadD. Site: ATGTGATCGAATGCACAT at -48 (score 4.8). Genes: fadD (ROP_60930): Long-chain-fatty-acid--CoA ligase (EC 6.2.1.3).
- coxM-coxS-coxL-coxF-coxD-coxG-coxE. Site: TTGTGAGGTAGGTCACAA at -17 (score 4.7). Genes: coxM (ROP_52770): Carbon monoxide dehydrogenase medium chain (EC 1.2.99.2); coxS (ROP_52780): Carbon monoxide dehydrogenase small chain (EC 1.2.99.2); coxL (ROP_52790): Carbon monoxide dehydrogenase form I, large chain( EC:1.2.99.2 ); coxF (ROP_52800): Carbon monoxide dehydrogenase F protein; coxD (ROP_52810): Carbon monoxide dehydrogenase D protein; coxG (ROP_52820): Carbon monoxide dehydrogenase G protein; coxE (ROP_52830): Carbon monoxide dehydrogenase E protein.
- dhaS-adhB. Site: TTGTGACAGCCATCACAA at -40 (score 5.1). Genes: dhaS (ROP_25550): Acetaldehyde dehydrogenase (EC 1.2.1.10); adhB (ROP_25560): Alcohol dehydrogenase (EC 1.1.1.1), Zn-dependent.
- pntAa-pntAb-pntB. Site: CTGTGATCGGGTTCACAA at -215 (score 5.1). Genes: pntAa (ROP_12860): NAD(P) transhydrogenase alpha subunit (EC 1.6.1.2); pntAb (ROP_12850): NAD(P) transhydrogenase alpha subunit (EC 1.6.1.2); pntB (ROP_12840): NAD(P) transhydrogenase subunit beta (EC 1.6.1.2).
- nuoA-nuoB-nuoCD-nuoCD-nuoE-nuoF-nuoG-nuoH-nuoI-nuoJ-nuoK-nuoL-nuoM-nuoN. Site: CTGTGGCATAACTCACAA at -88 (score 4.1). Genes: nuoA (ROP_59710): NADH ubiquinone oxidoreductase chain A (EC 1.6.5.3); nuoB (ROP_59720): NADH-ubiquinone oxidoreductase chain B (EC 1.6.5.3); nuoCD (ROP_59730): NADH-ubiquinone oxidoreductase chain C, chainD (EC 1.6.5.3); nuoCD (ROP_59740): NADH-ubiquinone oxidoreductase chain C, chainD (EC 1.6.5.3); nuoE (ROP_59750): NADH-ubiquinone oxidoreductase chain E (EC 1.6.5.3); nuoF (ROP_59760): NADH-ubiquinone oxidoreductase chain F (EC 1.6.5.3); nuoG (ROP_59770): NADH-ubiquinone oxidoreductase chain G (EC 1.6.5.3); nuoH (ROP_59780): NADH-ubiquinone oxidoreductase chain H (EC 1.6.5.3); nuoI (ROP_59790): NADH-quinone oxidoreductase, chain I; nuoJ (ROP_59800): NADH-ubiquinone oxidoreductase chain J (EC 1.6.5.3); nuoK (ROP_59810): NADH-ubiquinone oxidoreductase chain K (EC 1.6.5.3); nuoL (ROP_59820): NADH-ubiquinone oxidoreductase chain L (EC 1.6.5.3); nuoM (ROP_59830): NADH-ubiquinone oxidoreductase chain M (EC 1.6.5.3); nuoN (ROP_59840): NADH-ubiquinone oxidoreductase chain N (EC 1.6.5.3).
- COG1960. Site: AAGTGACCGCCTTCACAT at -108 (score 4.9). Genes: COG1960 (ROP_33030): Acyl-CoA dehydrogenase protein, COG1960.
- choD. Site: TTGTGGCAGTTGTCACAA at -71 (score 4.6). Genes: choD (ROP_62610): Cholesterol oxidase (EC 1.1.3.6).
- rex-hemA-hemC-hemD-hemB. Site: TTGTGCATGGGTTCACAA at -164 (score 5.7). Genes: rex (ROP_17260): Redox-sensitive transcriptional regulator Rex; hemA (ROP_17250): Glutamyl-tRNA reductase (EC 1.2.1.70); hemC (ROP_17240): Porphobilinogen deaminase (EC 2.5.1.61); hemD (ROP_17230): Uroporphyrinogen-III methyltransferase (EC 2.1.1.107) / Uroporphyrinogen-III synthase (EC 4.2.1.75); hemB (ROP_17220): Porphobilinogen synthase (EC 4.2.1.24).

Biological process: Energy metabolism
Effector: NADH
Regulator family: Rex
Regulator locus tag: ROP_17260
Regulog: Rex - Actinomycetales
